Organism: Saccharothrix syringae (Nocardiopsis syringae)

Member: Nocamycin O-methyltransferase, gene ncmP, UniProt A0A1X9WEP1, EC 2.1.1.351
  nocamycin E + S-adenosyl-L-methionine => nocamycin I + S-adenosyl-L-homocysteine [RHEA:56844] PMID:28818448
  Function: Involved in the biosynthesis of nocamycin I and nocamycin II (PubMed:28818448). Catalyzes the methylation of nocamycin E to yield nocamycin I (PubMed:28818448).
  Evidence for the pathway: experimental (PMID:28818448)

Pathway: Antibiotic biosynthesis in Saccharothrix syringae (Nocardiopsis syringae).
